UBR5, ubiquitin protein ligase E3 component n-recognin 5 (Homo sapiens)

Lipid-related gene in the LIPID MAPS Proteome Database (LMP000367). Gene ID 51366. UniProt O95071.

Synonyms: DD5; EDD; EDD1; HYD
Map Location: 8q22
EC Number: 6.3.2.-
Summary: This gene encodes a progestin-induced protein, which belongs to the HECT (homology to E6-AP carboxyl terminus) family. The HECT family proteins function as E3 ubiquitin-protein ligases, targeting specific proteins for ubiquitin-mediated proteolysis. This gene is localized to chromosome 8q22 which is disrupted in a variety of cancers. This gene potentially has a role in regulation of cell proliferation or differentiation. [provided by RefSeq, Jul 2008]
Function: E3 ubiquitin-protein ligase which is a component of the N-end rule pathway. Recognizes and binds to proteins bearing specific N-terminal residues that are destabilizing according to the N-end rule, leading to their ubiquitination and subsequent degradation (By similarity). Involved in maturation and/or transcriptional regulation of mRNA by activating CDK9 by polyubiquitination. May play a role in control of cell cycle progression. May have tumor suppressor function. Regulates DNA topoisomerase II binding protein (TopBP1) in the DNA damage response. Plays an essential role in extraembryonic development. Ubiquitinates acetylated PCK1. Also acts as a regulator of DNA damage response by acting as a suppressor of RNF168, an E3 ubiquitin-protein ligase that promotes accumulation of 'Lys-63'- linked histone H2A and H2AX at DNA damage sites, thereby acting as a guard against excessive spreading of ubiquitinated chromatin at damaged chromosomes. {ECO
Pathway: Protein modification; protein ubiquitination.
Similarity: Contains 1 HECT (E6AP-type E3 ubiquitin-protein ligase) domain.
Similarity: Contains 1 PABC domain. {ECO
Similarity: Contains 1 UBR-type zinc finger. {ECO
Subcellular Location: Nucleus.
Subunit: Binds TOPBP1. Associates with CDK9 and TFIIS/TCEA1 and forms a transcription regulatory complex made of CDK9, RNAP II, UBR5 and TFIIS/TCEA1 that can stimulate target gene transcription (e.g. gamma fibrinogen/FGG) by recruiting their promoters. Associates with the E3 ligase complex containing DYRK2, EDD/UBR5, DDB1 and VPRBP proteins (EDVP complex). Interacts directly with DYRK2. {ECO
Tissue Specificity: Widely expressed. Most abundant in testis and expressed at high levels in brain, pituitary and kidney.
KEGG pathways: Ubiquitin mediated proteolysis
GO function: ligase activity (IEA); RNA binding (IEA); ubiquitin-protein transferase activity (TAS); ubiquitin-ubiquitin ligase activity (IDA); zinc ion binding (IEA)
GO process: cell proliferation (TAS); cellular response to DNA damage stimulus (IMP); DNA repair (IEA); negative regulation of double-strand break repair (IMP); negative regulation of histone H2A K63-linked ubiquitination (IMP); positive regulation of canonical Wnt signaling pathway (IMP); positive regulation of catenin import into nucleus (IMP); positive regulation of protein import into nucleus, translocation (IMP); progesterone receptor signaling pathway (IDA); protein polyubiquitination (IDA); protein ubiquitination involved in ubiquitin-dependent protein catabolic process (IBA); ubiquitin-dependent protein catabolic process (TAS)
GO component: cytoplasm (IDA); membrane (IDA); nucleus (IDA)
Domains: E3 ubiquitin ligase EDD, ubiquitin-associated domain; HECT; Polyadenylate-binding protein/Hyperplastic disc protein; Regulator of chromosome condensation 1/beta-lactamase-inhibitor protein II; Zinc finger, N-recognin; Zinc finger, N-recognin, metazoa